# Dehydrogenation; Isomerization: reactions of human microbiome metabolites

Source: MiMeDB, the Microbial Metabolites Database

## Reactions (main precursor => main product)
NAD => Hydrogen Ion; enzyme: 3 beta-hydroxysteroid dehydrogenase/Delta 5-->4-isomerase; found in 7 microbes, among them Mycobacterium tuberculosis; source RHEA